Kinase: Map3k7 (mitogen-activated protein kinase kinase kinase 7)
Species: Mus musculus
Database: PhosphoSitePlus kinase-substrate dataset
Notation: residue and position, then seven residues on each side, with modifiable residues in lower case

Substrates (4):
- Ksr1 (kinase suppressor of ras 1): S392 ARLRRtEsVPsDINN (in vivo and in vitro)
- Map3k7 (mitogen-activated protein kinase kinase kinase 7): S192 HMtNNKGsAAWMAPE in PK_Tyr_Ser-Thr (in vivo and in vitro)
- Ripk1 (receptor (TNFRSF)-interacting serine-threonine kinase 1): S321 PVLQRMFsLQHDCVP (in vivo and in vitro, human kinase); S321 PVLQRMFsLQHDCVP (in vivo); S334 VPLPPsRsNsEQPGS (in vivo); S332 DCVPLPPsRsNsEQP (in vivo)
- Sqstm1 (sequestosome 1): S351 SsKEVDPsTGELQsL (in vivo)
